Cadmium Chloride (part 22 of 32)
Homo sapiens, Comparative Toxicogenomics Database, MeSH D019256

- [Cadmium Chloride results in increased abundance of Cadmium] which results in decreased expression of RTL8B mRNA (PMID 35301059)
- [Cadmium Chloride results in increased abundance of Cadmium] which results in decreased expression of RTP3 mRNA (PMID 35301059)
- [Cadmium Chloride results in increased abundance of Cadmium] which results in increased expression of RTTN mRNA (PMID 35301059)
- [Cadmium Chloride results in increased abundance of Cadmium] which results in decreased expression of RUBCN mRNA (PMID 35301059)
- [Cadmium Chloride results in increased abundance of Cadmium] which results in decreased expression of RUFY2 mRNA (PMID 35301059)
- [Cadmium Chloride results in increased abundance of Cadmium] which results in decreased expression of RUNX1 mRNA (PMID 35301059)
- [Cadmium Chloride results in increased abundance of Cadmium] which results in decreased expression of RUNX1T1 mRNA (PMID 35301059)
- Acetylcysteine inhibits the reaction [Cadmium Chloride results in decreased expression of RUNX2 mRNA] (PMID 19017541)
- [Cadmium Chloride results in increased abundance of Cadmium] which results in decreased expression of RUNX2 mRNA (PMID 32522577, 35301059)
- [Cadmium Chloride results in increased abundance of Cadmium] which results in decreased expression of RUNX2 protein (PMID 32522577, 36453845)
- [Cadmium Chloride results in increased abundance of Cadmium] which results in increased expression of RUVBL2 protein (PMID 33040242)
- Cadmium Chloride results in decreased expression of and results in decreased methylation of S100A11 mRNA (PMID 33830842)
- [Cadmium Chloride results in increased abundance of Cadmium] which results in increased expression of S100A11 protein (PMID 33040242)
- [Cadmium Chloride results in increased abundance of Cadmium] which results in decreased expression of S100A14 mRNA (PMID 35301059)
- 2-bromopalmitate inhibits the reaction [[Cadmium Chloride results in increased abundance of Cadmium] which results in increased palmitoylation of S100A16 protein] (PMID 38195004)
- [Cadmium Chloride results in increased abundance of Cadmium] which results in increased palmitoylation of S100A16 protein (PMID 38195004)
- [Cadmium Chloride results in increased abundance of Cadmium] which results in increased expression of S100A2 mRNA (PMID 31738976)
- [Cadmium Chloride results in increased abundance of Cadmium] which results in increased expression of S100A7A mRNA (PMID 35301059)
- [Cadmium Chloride results in increased abundance of Cadmium] which results in increased expression of S100A9 mRNA (PMID 29741670)
- [Cadmium Chloride results in increased abundance of Cadmium] which results in increased expression of SACS mRNA (PMID 35301059)
- [Cadmium Chloride results in increased abundance of Cadmium] which results in decreased expression of SAG mRNA (PMID 35301059)
- [Cadmium Chloride results in increased abundance of Cadmium] which results in decreased expression of SAMD1 mRNA (PMID 35301059)
- [Cadmium Chloride results in increased abundance of Cadmium] which results in increased expression of SAMD8 mRNA (PMID 35301059)
- 2-bromopalmitate inhibits the reaction [[Cadmium Chloride results in increased abundance of Cadmium] which results in increased palmitoylation of SAMD9 protein] (PMID 38195004)
- [Cadmium Chloride results in increased abundance of Cadmium] which results in increased palmitoylation of SAMD9 protein (PMID 38195004)
- [Cadmium Chloride results in increased abundance of Cadmium] which results in increased expression of SAMTOR mRNA (PMID 35301059)
- [Cadmium Chloride results in increased abundance of Cadmium] which results in decreased expression of SAP130 mRNA (PMID 35301059)
- [Cadmium Chloride results in increased abundance of Cadmium] which results in decreased expression of SAR1B mRNA (PMID 35301059)
- [Cadmium Chloride results in increased abundance of Cadmium] which results in increased expression of SART1 mRNA (PMID 35301059)
- [Cadmium Chloride results in increased abundance of Cadmium] which results in decreased expression of SASH3 mRNA (PMID 35301059)
- [Cadmium Chloride results in increased abundance of Cadmium] which results in decreased expression of SATB1 mRNA (PMID 35301059)
- [Cadmium Chloride results in increased abundance of Cadmium] which results in decreased expression of SATB2 mRNA (PMID 35301059)
- [Cadmium Chloride results in increased abundance of Cadmium] which results in increased expression of SAV1 mRNA (PMID 35301059)
- [Cadmium Chloride results in increased abundance of Cadmium] which results in increased expression of SCAF11 mRNA (PMID 35301059)
- [Cadmium Chloride results in increased abundance of Cadmium] which results in decreased expression of SCAF4 mRNA (PMID 35301059)
- [Cadmium Chloride results in increased abundance of Cadmium] which results in increased expression of SCAI mRNA (PMID 35301059)
- 2-bromopalmitate inhibits the reaction [[Cadmium Chloride results in increased abundance of Cadmium] which results in increased palmitoylation of SCAMP1 protein] (PMID 38195004)
- [Cadmium Chloride results in increased abundance of Cadmium] which results in increased palmitoylation of SCAMP1 protein (PMID 38195004)
- 2-bromopalmitate inhibits the reaction [[Cadmium Chloride results in increased abundance of Cadmium] which results in increased palmitoylation of SCAMP2 protein] (PMID 38195004)
- [Cadmium Chloride results in increased abundance of Cadmium] which results in increased palmitoylation of SCAMP2 protein (PMID 38195004)
- [Cadmium Chloride results in increased abundance of Cadmium] which results in increased expression of SCAMP5 mRNA (PMID 35301059)
- [Cadmium Chloride results in increased abundance of Cadmium] which results in increased expression of SCARB2 mRNA (PMID 35301059)
- [Cadmium Chloride results in increased abundance of Cadmium] which results in decreased expression of SCARF1 mRNA (PMID 35301059)
- [Cadmium Chloride results in increased abundance of Cadmium] which results in increased expression of SCCPDH mRNA (PMID 35301059)
- 2-bromopalmitate inhibits the reaction [[Cadmium Chloride results in increased abundance of Cadmium] which results in increased palmitoylation of SCN7A protein] (PMID 38195004)
- [Cadmium Chloride results in increased abundance of Cadmium] which results in increased palmitoylation of SCN7A protein (PMID 38195004)
- [Cadmium Chloride results in increased abundance of Cadmium] which results in decreased expression of SCTR mRNA (PMID 35301059)
- [Cadmium Chloride results in increased abundance of Cadmium] which results in increased expression of SCYL3 mRNA (PMID 35301059)
- [Cadmium Chloride results in increased abundance of Cadmium] inhibits the reaction [Colforsin results in increased expression of SDC1 mRNA] (PMID 35908931)
- [Cadmium Chloride results in increased abundance of Cadmium] which results in decreased expression of SDC1 mRNA (PMID 35908931)
- [Cadmium Chloride results in increased abundance of Cadmium] which results in increased expression of SDF2 mRNA (PMID 35301059)
- Cadmium Chloride results in increased expression of and results in increased methylation of SDF4 mRNA (PMID 33830842)
- 2-bromopalmitate inhibits the reaction [[Cadmium Chloride results in increased abundance of Cadmium] which results in increased palmitoylation of SDHB protein] (PMID 38195004)
- [Cadmium Chloride results in increased abundance of Cadmium] which results in increased palmitoylation of SDHB protein (PMID 38195004)
- [Cadmium Chloride results in increased abundance of Cadmium] which results in increased expression of SDHD mRNA (PMID 35301059)
- [Cadmium Chloride results in increased abundance of Cadmium] which results in decreased expression of SEC14L5 mRNA (PMID 35301059)
- [Cadmium Chloride results in increased abundance of Cadmium] which results in decreased expression of SEC16A mRNA (PMID 35301059)
- [Cadmium Chloride results in increased abundance of Cadmium] which results in increased expression of SEC22B mRNA (PMID 35301059)
- 2-bromopalmitate inhibits the reaction [[Cadmium Chloride results in increased abundance of Cadmium] which results in increased palmitoylation of SEC24D protein] (PMID 38195004)
- [Cadmium Chloride results in increased abundance of Cadmium] which results in increased palmitoylation of SEC24D protein (PMID 38195004)
- Cadmium Chloride results in decreased expression of and results in increased methylation of SEC61A1 mRNA (PMID 33830842)
- [Cadmium Chloride results in increased abundance of Cadmium] which results in increased expression of SEC61A1 mRNA (PMID 35301059)
- [Cadmium Chloride results in increased abundance of Cadmium] which results in decreased expression of SEC61A2 mRNA (PMID 35301059)
- [Cadmium Chloride results in increased abundance of Cadmium] which results in increased expression of SEC61B mRNA (PMID 35301059)
- 2-bromopalmitate inhibits the reaction [[Cadmium Chloride results in increased abundance of Cadmium] which results in increased palmitoylation of SELENBP1 protein] (PMID 38195004)
- [Cadmium Chloride results in increased abundance of Cadmium] which results in increased expression of SELENBP1 mRNA (PMID 35301059)
- [Cadmium Chloride results in increased abundance of Cadmium] which results in increased palmitoylation of SELENBP1 protein (PMID 38195004)
- [Cadmium Chloride results in increased abundance of Cadmium] which results in increased expression of SELENOI mRNA (PMID 35301059)
- [Cadmium Chloride results in increased abundance of Cadmium] which results in decreased expression of SELPLG mRNA (PMID 35301059)
- [Cadmium Chloride results in increased abundance of Cadmium] which results in increased expression of SEMA3A mRNA (PMID 35301059)
- [Cadmium Chloride results in increased abundance of Cadmium] which results in decreased expression of SENP1 mRNA (PMID 35301059)
- [Cadmium Chloride results in increased abundance of Cadmium] which results in increased expression of SENP3-EIF4A1 mRNA (PMID 35301059)
- [Cadmium Chloride results in increased abundance of Cadmium] which results in increased expression of SEPSECS mRNA (PMID 35301059)
- [Cadmium Chloride results in increased abundance of Cadmium] which results in decreased expression of SEPTIN4 mRNA (PMID 35301059)
- 2-bromopalmitate inhibits the reaction [[Cadmium Chloride results in increased abundance of Cadmium] which results in increased palmitoylation of SERINC1 protein] (PMID 38195004)
- [Cadmium Chloride results in increased abundance of Cadmium] which results in increased palmitoylation of SERINC1 protein (PMID 38195004)
- [Cadmium Chloride results in increased abundance of Cadmium] which results in increased expression of SERP1 mRNA (PMID 35301059)
- [Cadmium Chloride results in increased abundance of Cadmium] which results in decreased expression of SERPINB12 mRNA (PMID 35301059)
- TNF affects the reaction [Cadmium Chloride results in increased expression of SERPINB2 mRNA] (PMID 18560533)
- [Cadmium Chloride results in increased abundance of Cadmium] which results in decreased expression of SERPINB3 mRNA (PMID 35301059)
- [Cadmium Chloride results in increased abundance of Cadmium] which results in increased expression of SERPINB8 mRNA (PMID 31738976)
- [Cadmium Chloride results in increased abundance of Cadmium] which results in decreased expression of SERPINE1 mRNA (PMID 29741670)
- [Cadmium Chloride results in increased abundance of Cadmium] which results in decreased expression of SERPINE3 mRNA (PMID 35301059)
- [Cadmium Chloride results in increased abundance of Cadmium] which results in decreased expression of SERPING1 mRNA (PMID 35301059)
- [Cadmium Chloride results in increased abundance of Cadmium] which results in decreased expression of SERPINI1 mRNA (PMID 35301059)
- [Cadmium Chloride results in increased abundance of Cadmium] which results in increased expression of SERTAD1 mRNA (PMID 31738976)
- [Cadmium Chloride results in increased abundance of Cadmium] which results in increased expression of SESTD1 mRNA (PMID 35301059)
- [Cadmium Chloride results in increased abundance of Cadmium] which results in decreased expression of SETD1A mRNA (PMID 35301059)
- [Cadmium Chloride results in increased abundance of Cadmium] which results in decreased expression of SETD1B mRNA (PMID 35301059)
- Cadmium Chloride results in decreased expression of and results in increased methylation of SETD3 mRNA (PMID 33830842)
- [Cadmium Chloride results in increased abundance of Cadmium] which results in increased expression of SETD4 mRNA (PMID 35301059)
- [Cadmium Chloride results in increased abundance of Cadmium] which results in decreased expression of SETD5 mRNA (PMID 35301059)
- [Cadmium Chloride results in increased abundance of Cadmium] which results in decreased expression of SF3A1 mRNA (PMID 35301059)
- [Cadmium Chloride results in increased abundance of Cadmium] which results in decreased expression of SF3A2 mRNA (PMID 35301059)
- [Cadmium Chloride results in increased abundance of Cadmium] which results in decreased expression of SF3B4 mRNA (PMID 35301059)
- 2-bromopalmitate inhibits the reaction [[Cadmium Chloride results in increased abundance of Cadmium] which results in increased palmitoylation of SFT2D2 protein] (PMID 38195004)
- [Cadmium Chloride results in increased abundance of Cadmium] which results in increased palmitoylation of SFT2D2 protein (PMID 38195004)
- [Cadmium Chloride results in increased abundance of Cadmium] which results in decreased expression of SFTPB mRNA (PMID 35301059)
- [Cadmium Chloride results in increased abundance of Cadmium] which results in increased expression of SFXN4 mRNA (PMID 35301059)
- [Cadmium Chloride results in increased abundance of Cadmium] which results in decreased expression of SGIP1 mRNA (PMID 35301059)
- Cadmium Chloride results in increased expression of and results in increased phosphorylation of SGK1 protein (PMID 25128767)
- Cycloheximide inhibits the reaction [Cadmium Chloride results in increased expression of SGK1 protein] (PMID 25128767)
- Dactinomycin inhibits the reaction [Cadmium Chloride results in increased expression of SGK1 mRNA] (PMID 25128767)
- Dactinomycin inhibits the reaction [Cadmium Chloride results in increased expression of SGK1 protein] (PMID 25128767)
- [sodium arsenite co-treated with Cadmium Chloride co-treated with chromic oxide co-treated with chromous chloride co-treated with lead acetate] results in decreased expression of SGK1 mRNA (PMID 12634122)
- [Cadmium Chloride results in increased abundance of Cadmium] which results in increased expression of SGK3 mRNA (PMID 35301059)
- [Cadmium Chloride results in increased abundance of Cadmium] which results in decreased expression of SGMS2 mRNA (PMID 35301059)
- [Cadmium Chloride results in increased abundance of Cadmium] which results in increased expression of SGPP1 mRNA (PMID 35301059)
- [Cadmium Chloride results in increased abundance of Cadmium] which results in increased expression of SH3BGRL2 mRNA (PMID 35301059)
- [Cadmium Chloride results in increased abundance of Cadmium] which results in decreased expression of SH3BGRL3 mRNA (PMID 35301059)
- [Cadmium Chloride results in increased abundance of Cadmium] which results in decreased expression of SH3BP4 mRNA (PMID 35301059)
- [Cadmium Chloride results in increased abundance of Cadmium] which results in decreased expression of SH3KBP1 mRNA (PMID 35301059)
- [Cadmium Chloride results in increased abundance of Cadmium] which results in decreased expression of SH3RF1 mRNA (PMID 35301059)
- [Cadmium Chloride results in increased abundance of Cadmium] which results in increased expression of SHH protein (PMID 34373904)
- [Cadmium Chloride results in increased abundance of Cadmium] which results in decreased expression of SHISA5 mRNA (PMID 35301059)
- [Cadmium Chloride results in increased abundance of Cadmium] which results in decreased expression of SHLD1 mRNA (PMID 35301059)
- [Cadmium Chloride results in increased abundance of Cadmium] which results in increased expression of SHMT1 mRNA (PMID 35301059)
- [Cadmium Chloride results in increased abundance of Cadmium] which results in decreased expression of SHOC1 mRNA (PMID 35301059)
- [Cadmium Chloride results in increased abundance of Cadmium] which results in increased expression of SHOX mRNA (PMID 35301059)
- [Cadmium Chloride results in increased abundance of Cadmium] which results in increased expression of SIAH1 mRNA (PMID 35301059)
- 2-bromopalmitate inhibits the reaction [[Cadmium Chloride results in increased abundance of Cadmium] which results in increased palmitoylation of SIDT2 protein] (PMID 38195004)
- [Cadmium Chloride results in increased abundance of Cadmium] which results in increased palmitoylation of SIDT2 protein (PMID 38195004)
- [Cadmium Chloride results in increased abundance of Cadmium] which results in decreased expression of SIGLEC7 mRNA (PMID 35301059)
- [Cadmium Chloride results in increased abundance of Cadmium] which results in decreased expression of SIGMAR1 mRNA (PMID 35301059)
- [Cadmium Chloride results in increased abundance of Cadmium] which results in decreased expression of SIN3A mRNA (PMID 35301059)
- [Cadmium Chloride results in increased abundance of Cadmium] which results in decreased expression of SIPA1L3 mRNA (PMID 35301059)
- Cadmium Chloride inhibits the reaction [SIRT1 protein binds to XBP1 protein alternative form] (PMID 30796460)
- Cadmium Chloride results in decreased expression of and results in decreased activity of SIRT1 protein (PMID 25159133, 30796460)
- luzindole inhibits the reaction [Melatonin inhibits the reaction [Cadmium Chloride results in decreased activity of SIRT1 protein]] (PMID 25159133)
- Melatonin inhibits the reaction [Cadmium Chloride results in decreased expression of and results in decreased activity of SIRT1 protein] (PMID 25159133)
- Resveratrol inhibits the reaction [Cadmium Chloride results in increased expression of SIRT1 protein] (PMID 30796460)
- SIRT1 protein inhibits the reaction [Cadmium Chloride results in increased acetylation of XBP1 protein alternative form] (PMID 30796460)
- SIRT1 protein inhibits the reaction [Cadmium Chloride results in increased expression of XBP1 mRNA alternative form] (PMID 30796460)
- SIRT1 protein inhibits the reaction [Cadmium Chloride results in increased expression of XBP1 protein alternative form] (PMID 30796460)
- sirtinol inhibits the reaction [Melatonin inhibits the reaction [Cadmium Chloride results in decreased expression of and results in decreased activity of SIRT1 protein]] (PMID 25159133)
- [Cadmium Chloride results in increased abundance of Cadmium] which results in decreased expression of SKA2 mRNA (PMID 35301059)
- [Cadmium Chloride results in increased abundance of Cadmium] which results in decreased expression of SKA3 mRNA (PMID 35301059)
- 2-bromopalmitate inhibits the reaction [[Cadmium Chloride results in increased abundance of Cadmium] which results in increased palmitoylation of SKIC3 protein] (PMID 38195004)
- [Cadmium Chloride results in increased abundance of Cadmium] which results in increased expression of SKIC3 mRNA (PMID 35301059)
- [Cadmium Chloride results in increased abundance of Cadmium] which results in increased palmitoylation of SKIC3 protein (PMID 38195004)
- [Cadmium Chloride results in increased abundance of Cadmium] which results in decreased expression of SKOR1 mRNA (PMID 35301059)
- [Cadmium Chloride results in increased abundance of Cadmium] which results in decreased expression of SKOR2 mRNA (PMID 35301059)
- [Cadmium Chloride results in increased abundance of Cadmium] which results in increased expression of SLAIN1 mRNA (PMID 35301059)
- [Cadmium Chloride results in increased abundance of Cadmium] which results in decreased expression of SLAIN2 mRNA (PMID 35301059)
- [Cadmium Chloride results in increased abundance of Cadmium] which results in decreased expression of SLC11A2 mRNA (PMID 32645461)
- [Cadmium Chloride results in increased abundance of Cadmium] which results in decreased expression of SLC11A2 protein (PMID 32645461)
- [Cadmium Chloride results in increased abundance of Cadmium] which results in increased expression of SLC11A2 mRNA (PMID 35301059)
- SLC11A2 protein results in increased transport of Cadmium Chloride (PMID 22736759)
- [Cadmium Chloride results in increased abundance of Cadmium] which results in increased expression of SLC12A8 mRNA (PMID 35301059)
- 3-methyladenine inhibits the reaction [[Cadmium Chloride results in increased abundance of Cadmium] which results in increased expression of SLC16A1 protein] (PMID 36336208)
- AZD3965 inhibits the reaction [[Cadmium Chloride results in increased abundance of Cadmium] which results in increased expression of SLC16A1 protein] (PMID 36336208)
- [Cadmium Chloride results in increased abundance of Cadmium] which results in increased expression of SLC16A1 mRNA (PMID 35301059)
- [Cadmium Chloride results in increased abundance of Cadmium] which results in increased expression of SLC16A1 protein (PMID 36336208)
- [Lactic Acid co-treated with Deoxyglucose] promotes the reaction [[Cadmium Chloride results in increased abundance of Cadmium] which results in increased expression of SLC16A1 protein] (PMID 36336208)
- [Cadmium Chloride results in increased abundance of Cadmium] which results in decreased expression of SLC16A12 mRNA (PMID 35301059)
- [Cadmium Chloride results in increased abundance of Cadmium] which results in increased expression of SLC16A3 mRNA (PMID 35301059)
- [Cadmium Chloride results in increased abundance of Cadmium] which results in decreased expression of SLC16A9 mRNA (PMID 35301059)
- 2-bromopalmitate inhibits the reaction [[Cadmium Chloride results in increased abundance of Cadmium] which results in increased palmitoylation of SLC17A5 protein] (PMID 38195004)
- [Cadmium Chloride results in increased abundance of Cadmium] which results in increased palmitoylation of SLC17A5 protein (PMID 38195004)
- [Cadmium Chloride results in increased abundance of Cadmium] which results in decreased expression of SLC17A6 mRNA (PMID 35301059)
- [Cadmium Chloride results in increased abundance of Cadmium] which results in increased expression of SLC1A2 mRNA (PMID 35301059)
- 2-bromopalmitate inhibits the reaction [[Cadmium Chloride results in increased abundance of Cadmium] which results in increased palmitoylation of SLC1A5 protein] (PMID 38195004)
- [Cadmium Chloride results in increased abundance of Cadmium] which results in increased palmitoylation of SLC1A5 protein (PMID 38195004)
- [Cadmium Chloride results in increased abundance of Cadmium] which results in increased expression of SLC22A3 mRNA (PMID 35301059)
- [Cadmium Chloride results in increased abundance of Cadmium] which results in increased expression of SLC22A5 mRNA (PMID 35301059)
- [Cadmium Chloride results in increased abundance of Cadmium] which results in decreased expression of SLC22A7 mRNA (PMID 35301059)
- Cadmium Chloride promotes the reaction [SLC22A8 protein results in increased import of 6-carboxyfluorescein] (PMID 28629854)
- [Cadmium Chloride results in increased abundance of Cadmium] which results in decreased expression of SLC23A3 mRNA (PMID 35301059)
- [Cadmium Chloride results in increased abundance of Cadmium] which results in decreased expression of SLC24A5 mRNA (PMID 35301059)
- [Cadmium Chloride results in increased abundance of Cadmium] which results in increased expression of SLC25A1 mRNA (PMID 35301059)
- [Cadmium Chloride results in increased abundance of Cadmium] which results in increased expression of SLC25A10 mRNA (PMID 35301059)
- [Cadmium Chloride results in increased abundance of Cadmium] which results in increased expression of SLC25A11 mRNA (PMID 35301059)
- [Cadmium Chloride results in increased abundance of Cadmium] which results in increased expression of SLC25A17 mRNA (PMID 35301059)
- [Cadmium Chloride results in increased abundance of Cadmium] which results in increased expression of SLC25A20 mRNA (PMID 35301059)
- [Cadmium Chloride results in increased abundance of Cadmium] which results in increased expression of SLC25A24 mRNA (PMID 35301059)
- [Cadmium Chloride results in increased abundance of Cadmium] which results in increased expression of SLC25A3 mRNA (PMID 35301059)
- [Cadmium Chloride results in increased abundance of Cadmium] which results in decreased expression of SLC25A35 mRNA (PMID 35301059)
- [Cadmium Chloride results in increased abundance of Cadmium] which results in increased expression of SLC25A36 mRNA (PMID 35301059)
- [Cadmium Chloride results in increased abundance of Cadmium] which results in decreased expression of SLC25A41 mRNA (PMID 35301059)
- [Cadmium Chloride results in increased abundance of Cadmium] which results in decreased expression of SLC25A44 mRNA (PMID 35301059)
- [Cadmium Chloride results in increased abundance of Cadmium] which results in increased expression of SLC25A52 mRNA (PMID 35301059)
- [Cadmium Chloride results in increased abundance of Cadmium] which results in increased expression of SLC26A2 mRNA (PMID 35301059)
- [Cadmium Chloride results in increased abundance of Cadmium] which results in decreased expression of SLC26A4 mRNA (PMID 35301059)
- [Cadmium Chloride results in increased abundance of Cadmium] which results in increased expression of SLC26A8 mRNA (PMID 35301059)
- [Cadmium Chloride results in increased abundance of Cadmium] which results in decreased expression of SLC29A3 mRNA (PMID 35301059)
- 3-methyladenine inhibits the reaction [[Cadmium Chloride results in increased abundance of Cadmium] which results in increased expression of SLC2A1 protein] (PMID 34481905, 36336208)
- [Cadmium Chloride results in increased abundance of Cadmium] which results in increased expression of SLC2A1 protein (PMID 34481905, 36336208)
- Carbonyl Cyanide m-Chlorophenyl Hydrazone inhibits the reaction [[Cadmium Chloride results in increased abundance of Cadmium] which results in increased expression of SLC2A1 protein] (PMID 34481905)
- Sirolimus inhibits the reaction [[Cadmium Chloride results in increased abundance of Cadmium] which results in increased expression of SLC2A1 protein] (PMID 36336208)
- [Cadmium Chloride results in increased abundance of Cadmium] which results in increased expression of SLC2A10 mRNA (PMID 35301059)
- [Cadmium Chloride results in increased abundance of Cadmium] which results in increased expression of SLC2A12 mRNA (PMID 35301059)
- [[Cadmium Chloride results in increased abundance of Cadmium] which co-treated with Palmitic Acid] results in increased expression of SLC2A2 mRNA (PMID 39296152)
- [sodium arsenite co-treated with Cadmium Chloride co-treated with chromic oxide co-treated with chromous chloride co-treated with lead acetate] results in decreased expression of SLC2A3 mRNA (PMID 12634122)
- [Cadmium Chloride results in increased abundance of Cadmium] which results in decreased expression of SLC2A4 mRNA (PMID 35301059)
- [Cadmium Chloride results in increased abundance of Cadmium] which results in increased expression of SLC2A9 mRNA (PMID 35301059)
- 2-bromopalmitate inhibits the reaction [[Cadmium Chloride results in increased abundance of Cadmium] which results in increased palmitoylation of SLC30A1 protein] (PMID 38195004)
- [Cadmium Chloride results in increased abundance of Cadmium] which results in increased expression of SLC30A1 mRNA (PMID 29741670, 31738976, 35301059)
- [Cadmium Chloride results in increased abundance of Cadmium] which results in increased palmitoylation of SLC30A1 protein (PMID 38195004)
- [Cadmium Chloride results in increased abundance of Cadmium] which results in increased expression of SLC30A2 mRNA (PMID 29741670, 31738976)
- [Cadmium Chloride results in increased abundance of Cadmium] which results in increased expression of SLC30A8 mRNA (PMID 35301059)
- [Cadmium Chloride results in increased abundance of Cadmium] which results in decreased expression of SLC31A1 mRNA (PMID 35301059)
- [Cadmium Chloride results in increased abundance of Cadmium] which results in decreased expression of SLC35A4 mRNA (PMID 35301059)
- [Cadmium Chloride results in increased abundance of Cadmium] which results in increased expression of SLC35A5 mRNA (PMID 35301059)
- [Cadmium Chloride results in increased abundance of Cadmium] which results in decreased expression of SLC35B2 mRNA (PMID 35301059)
- [Cadmium Chloride results in increased abundance of Cadmium] which results in increased expression of SLC35D1 mRNA (PMID 35301059)
- [Cadmium Chloride results in increased abundance of Cadmium] which results in decreased expression of SLC35D3 mRNA (PMID 31738976)
- [Cadmium Chloride results in increased abundance of Cadmium] which results in increased expression of SLC35E2B mRNA (PMID 35301059)
- [Cadmium Chloride results in increased abundance of Cadmium] which results in increased expression of SLC35F5 mRNA (PMID 35301059)
- 2-bromopalmitate inhibits the reaction [[Cadmium Chloride results in increased abundance of Cadmium] which results in increased palmitoylation of SLC35F6 protein] (PMID 38195004)
- [Cadmium Chloride results in increased abundance of Cadmium] which results in increased palmitoylation of SLC35F6 protein (PMID 38195004)
- [Cadmium Chloride results in increased abundance of Cadmium] which results in decreased expression of SLC35G5 mRNA (PMID 35301059)
